Postulated molecular regulation of eukaryotic elongation factor-2 kinase (eEF-2K)/TG2 pathway to the invasion-promoting signalling in pancreatic cancer (PaCa) cells
Elongation factor-2 kinase regulates TG2/β1 integrin/Src/uPAR pathway and epithelial–mesenchymal transition mediating pancreatic cancer cells invasion. Ahmed A Ashour, et al. J Cell Mol Med. 2014 Nov;18(11):2235-2251. PMC4224557, F8

The postulated molecular regulation of eukaryotic elongation factor-2 kinase (eEF-2K)/TG2 pathway to the invasion-promoting signalling in pancreatic cancer (PaCa) cells. Rottlerin- or siRNA-induced down-regulation of eEF-2K constitutively suppresses the signalling involving TG2/β1 integrin/Src/uPAR/MMP-2-mediated degradation of ECM and enhancement of cell invasion/migration. eEF-2K regulates TG2, probably through c-Myc. The expression of c-Myc in many tumours (e.g. mammary tumours) induces altered gene expression reflecting an epithelial–mesenchymal transition (EMT) profile. eEF-2K/TG2–mediated signalling cascade plays an important role in the survival mechanisms controlling cellular proliferation, motility and invasion and stimulates the expression of the zinc finger transcriptional factors (Snail and TCF8/ZEB1). These mesenchyme markers repress gene transcription of epithelial markers (claudins and E-cadherin) facilitating EMT, further supporting the motility and invasiveness of PaCa cells.

Possible Homo sapiens genes, matched automatically to the figure's text: SRC, ZEB1, CDH1
Possible Mus musculus genes, matched automatically to the figure's text: Src, Myc, Cdh1
